Regulon: PAS_chr3_0066 regulon
Species: Komagataella phaffii GS115
Database: YEASTRACT+
Systematic name: PAS_chr3_0066
Product: uncharacterized protein
Targets: 6 genes: 1 with DNA binding evidence, 6 with expression evidence, 1 with both
Sign: positive means that the factor raises the gene's expression

EMSA (direct evidence; PMID 16428444). Strain JC100. Condition: Cells were grown on YPD medium to an OD600 of 1.0, and induced in methanol medium for 6 h. Genes bound (1):
PAS_chr4_0821

EMSA (direct evidence; PMID 19450714). Strain Not described. Genes bound (1):
PAS_chr4_0821

EMSA (direct evidence; PMID 25088995). Strain GS115. Condition: Cells cultured in minimal medium (YNB) or nutrient-rich (YP) medium. Genes bound (1):
PAS_chr4_0821

Northern blot - wt vs TF mutant (indirect evidence; PMID 16428444). Strain JC100. Condition: Cells were grown on glucose to an OD600 of 0.5, maintained on glucose or shifted to methanol for 8 h. Genes positively regulated (5):
PAS_chr1-4_0349, PAS_chr2-2_0186, PAS_chr3_1028, PAS_chr4_0794, PAS_chr4_0821

RT-PCR - wt vs TF mutant (indirect evidence; PMID 25088995). Strain GS115. Condition: Cells cultured in minimal (YNB) medium supplemented with 2% methanol. Genes positively regulated (6):
PAS_chr1-4_0349, PAS_chr2-2_0186, PAS_chr3_0932, PAS_chr3_1028, PAS_chr4_0794, PAS_chr4_0821

RT-PCR - wt vs TF mutant (indirect evidence; PMID 25088995). Strain GS115. Condition: Cells cultured in nutrient-rich (YP) medium supplemented with 2% methanol. Genes positively regulated (6):
PAS_chr1-4_0349, PAS_chr2-2_0186, PAS_chr3_0932, PAS_chr3_1028, PAS_chr4_0794, PAS_chr4_0821
